Pathway: tricarboxylic acid cycle
Organism: Chlamydia trachomatis serovar L2 (strain ATCC VR-902B / DSM 19102 / 434/Bu)

Class: Carbohydrate metabolism

Sub-pathway: succinate from succinyl-CoA (ligase route)
Step 1 of 1: Succinate--CoA ligase [ADP-forming] subunit beta, gene sucC (CTL0193), UniProt B0B950, EC 6.2.1.5
  succinyl-CoA + ADP + phosphate => succinate + ATP + CoA [RHEA:17661]
  succinyl-CoA + GDP + phosphate => GTP + succinate + CoA [RHEA:22120]
  Cofactors: Mg(2+)
  Function: Succinyl-CoA synthetase functions in the citric acid cycle (TCA), coupling the hydrolysis of succinyl-CoA to the synthesis of either ATP or GTP and thus represents the only step of substrate-level phosphorylation in the TCA. The beta subunit provides nucleotide specificity of the enzyme and binds the substrate succinate, while the binding sites for coenzyme A and phosphate are found in the alpha subunit.
  Evidence for the pathway: by sequence model
